4',5'-didehydro-5'-deoxy-5'-fluoroadenosine
Bos taurus, Comparative Toxicogenomics Database, MeSH C065189

Effects on cell and tissue processes:
- [4',5'-didehydro-5'-deoxy-5'-fluoroadenosine results in decreased activity of AHCY protein] which results in increased apoptotic DNA fragmentation, in Pulmonary Artery, Endothelial Cells, Cells, Cultured (PMID 9277463)
- [4',5'-didehydro-5'-deoxy-5'-fluoroadenosine results in decreased activity of AHCY protein] which results in increased apoptotic process, in Pulmonary Artery, Endothelial Cells, Cells, Cultured (PMID 9277463)
